Automatic matches of the figure's words to Homo sapiens gene names (unchecked): GMPS, PKM, ABCA1, HK3, PFKP, HMGCR
Automatic matches of the figure's words to Mus musculus gene names (unchecked): Gmps, Pkm, Abca1, Hk3, Pfkp, Hmgcr

Caption: HSCs sense peripheral inflammation or infection induced by bacteria, viruses, or fungi (or components thereof, such as the fungal-derived β-glucan, which is a prototypical trained-immunity-inducing agonist) and adapt by increasing proliferation and skewing toward the myeloid lineage. In β-glucan-trained mice, this agonist induces elevated innate immune mediators in the BM, such as, IL-1β and granulocyte-macrophage colony-stimulating factor (GM-CSF). HSCs from β-glucan-trained mice display upregulation of genes encoding key regulatory enzymes of the glycolytic pathway, e.g., hexokinase 3 (Hk3), phosphofructokinase, platelet (Pfkp) and pyruvate kinase (Pkm), as well as upregulation of genes in the cholesterol biosynthesis pathway, such as the gene encoding 3-hydroxy-3-methylglutaryl-CoA reductase (Hmgcr). In contrast, HSCs from β-glucan-trained mice exhibit downregulation of the gene encoding ATP-binding cassette transporter A1 (Abca1), which promotes cholesterol efflux. The HMG-CoA reductase inhibitor, atorvastatin, inhibits the trained immunity-induced HSPC expansion. Increased cholesterol synthesis or downregulation of cholesterol efflux drive myeloid cell expansion by increasing HSPC expression of CD131, the common β-subunit of the receptor for IL-3 and GM-CSF.
Paper: Immunometabolic control of hematopoiesis. George Hajishengallis, et al. Mol Aspects Med. ;77:100923-100923. PMC7904608, F2
Pathway figure: Metabolic regulation of trained immunity in HSCs
